Signaling pathways mediating the roles of Rho1 in cell wall assembly and actin organization
Central Roles of Small GTPases in the Development of Cell Polarity in Yeast and Beyond. Hay-Oak Park, et al. Microbiol Mol Biol Rev. 2007 Mar;71(1):48-96. PMC1847380, F15

Signaling pathways mediating the roles of Rho1 in cell wall assembly and actin organization. Cell wall stresses are sensed by the five type I membrane proteins Wsc1, Wsc2, Wsc3, Mid2, and Mtl1, with the major players indicated by the thick lines and boldface type. These sensors then activate the GEFs Rom1 and Rom2, which in turn activate Rho1. Activated Rho1 controls cell wall assembly in two distinct ways: as the regulatory subunit of the glucan synthases Fks1 and Fks2 and by activating the Pkc1-MAPK-mediated CWI pathway, which increases the expression of cell wall synthetic enzymes. Rho1-GTP also controls polarized exocytosis as indicated in Fig. . Rho1-GTP also regulates actin ring formation via Bni1 to effect cytokinesis. Mss4, the PI4P-5K, synthesizes the plasma membrane pool of PI4,5P2, which recruits the Rho1 GEFs to the plasma membrane, thus contributing to Rho1 activation. PI4,5P2 and Tor2 are involved in recruiting and/or maintaining the pair of PH domain-containing proteins, Slm1 and Slm2, at the plasma membrane. These Slm proteins are thought to function in actin organization via Pkc1 but not the MAPK pathway. In response to heat stress, Rho1-Pkc1 is thought to function in transient actin depolarization, whereas the MAPK pathway is thought to function in subsequent actin repolarization during the recovery phase (see the text for further details). SBF, Swi4/Swi6 cell cycle box binding factors.

Possible Homo sapiens genes, matched automatically to the figure's text: ROM1, LRG1, SIM2, C2, MID2
